Pathway figure: Main lipid classes and biochemical pathways involved in the channelling of fatty acids into TAG in developing seeds
Paper: Reconstitution of EPA and DHA biosynthesis in Arabidopsis: Iterative metabolic engineering for the synthesis of n−3 LC-PUFAs in transgenic plants. Noemi Ruiz-Lopez, et al. Metab Eng. 2013 May;17:30-41. PMC3650579, Fig. 8

Caption: Schematic diagram of the main lipid classes and biochemical pathways involved in the channelling of fatty acids into TAG in developing seeds. The three primary routes for the incorporation of non-native LC-PUFAs such as EPA into TAG are shown (mechanisms A, B, and C). For mechanism A, EPA esterified to PC (i.e. site of synthesis) is under a constant dynamic exchange with the acyl-CoA pool in a process described as acyl-editing. Removal of EPA from PC can proceed by the reverse action of acyl-CoA:lysophosphatidylcholine acyltransferase (LPCAT) or the combined action of phospholipase A2 PLA2 and long-chain acyl-CoA synthetase, LACS. Once in the acyl-CoA pool, EPA-CoA and glycerol-3-phosphate (G3P) can be converted into TAG by the consecutive action of acyl-CoA:glycerol 3-phosphate acyltransferase (GPAT), acyl-CoA:lysophosphatidic acid acyltransferase (LPAT), phosphatidic acid phosphatase (PAP), and acyl-CoA:diacylglycerol acyltransferase (DGAT) in a series of reactions known as the Kennedy pathway. For mechanism B, the PC head group can be removed, producing a DAG molecule containing EPA at the sn-2 position. This reaction can proceed by four enzymatic mechanisms: phospholipase C, phospholipase D along with PAP, the reverse action of CDP-choline: diacylglycerol cholinephosphotransferase (CPT), or the recently identified phosphatidylcholine:diacyglycerol cholinephosphotransferase, (PDCT). The DAG produced by these mechanisms can then be utilized to produce TAG. For mechanism C, direct transfer of the sn-2 EPA of PC to the sn-3 of DAG produces TAG via a phospholipid:diacylglycerol acyltransferase (PDAT).
